ICAD, CAD Complex

Organism: Homo sapiens

Subunits
DNA fragmentation factor subunit alpha (DFFA, UniProt O00273). Inhibitor of the caspase-activated DNase (DFF40).
DNA fragmentation factor subunit beta (DFFB, UniProt O76075), EC 3.-.-.-. Nuclease that induces DNA fragmentation and chromatin condensation during apoptosis. Degrades naked DNA and induces apoptotic morphology.

Regulation
Caspase-3 activates (+) ICAD, CAD Complex
ICAD, CAD Complex activates (+) DNA fragmentation factor subunit beta